Curated chemical-gene interactions, Comparative Toxicogenomics Database
Organism: Caenorhabditis elegans

Effects on cell and tissue processes:
- the compound results in increased response to xenobiotic stimulus (PMID 27246778)
- [the compound results in increased response to xenobiotic stimulus] which results in increased susceptibility to Ivermectin (PMID 27246778)
- [the compound results in increased response to xenobiotic stimulus] which results in increased susceptibility to moxidectin (PMID 27246778)

Compound: Verapamil (MeSH D014700)
